L1CAM (L1 cell adhesion molecule)
Signalling relations curated in SPIKE. Organism: Homo sapiens.

Interacts with: PEA15 (IP) [PMID 16169070]; PRNP (IP) [PMID 16713569]